SEPTIN11 (septin 11)
Signalling relations curated in SPIKE. Organism: Homo sapiens.

- Interacts with: TRAF6 (Y2H) [PMID 17145710]; SEPTIN2 (Y2H) [PMID 17145710]; SEPTIN5 (Y2H) [PMID 17145710]